# uracil-5-carboxylate carboxy-lyase (uracil-forming)
KEGG reaction R00973

## Equation
Uracil 5-carboxylate <=> Uracil + CO2

## Compounds
CO2 (C00011, CO2)
Uracil (C00106, C4H4N2O2)
Uracil 5-carboxylate (C03030, C5H4N2O4)

## Substrate-product pairs
Uracil / Uracil 5-carboxylate (RC00390)

## Enzymes
uracil-5-carboxylate decarboxylase (EC 4.1.1.66)

## Cross-references
RHEA: 17688
